Organism: Wolinella succinogenes (strain ATCC 29543 / DSM 1740 / CCUG 13145 / JCM 31913 / LMG 7466 / NCTC 11488 / FDC 602W) (Vibrio succinogenes)

Sub-pathway: oxaloacetate from (S)-malate (quinone route)
Step 1 of 1: Probable malate:quinone oxidoreductase, gene mqo (WS0776), UniProt Q7MBG6, EC 1.1.5.4
  (S)-malate + a quinone = a quinol + oxaloacetate [RHEA:46012]
  Cofactors: FAD
  Evidence for the pathway: by sequence model

Sub-pathway: succinate from succinyl-CoA (ligase route)
Step 1 of 1: Succinate--CoA ligase [ADP-forming] subunit beta, gene sucC (WS1065), UniProt Q7M9A6, EC 6.2.1.5
  succinyl-CoA + ADP + phosphate => succinate + ATP + CoA [RHEA:17661]
  succinyl-CoA + GDP + phosphate => GTP + succinate + CoA [RHEA:22120]
  Cofactors: Mg(2+)
  Evidence for the pathway: by sequence model

Pathway: tricarboxylic acid cycle (carbohydrate metabolism) in Wolinella succinogenes (strain ATCC 29543 / DSM 1740 / CCUG 13145 / JCM 31913 / LMG 7466 / NCTC 11488 / FDC 602W) (Vibrio succinogenes).
